Organism: Streptococcus pneumoniae (strain CGSP14)

Sub-pathway: D-glyceraldehyde 3-phosphate and glycerone phosphate from D-glucose
Step 2 of 4: Glucose-6-phosphate isomerase, gene pgi (SPCG_2037), UniProt B2IMZ0, EC 5.3.1.9
  alpha-D-glucose 6-phosphate = beta-D-fructose 6-phosphate [RHEA:11816]
  Location: Cytoplasm
  Function: Catalyzes the reversible isomerization of glucose-6-phosphate to fructose-6-phosphate.
  Evidence for the pathway: by sequence model
Step 3 of 4: ATP-dependent 6-phosphofructokinase, gene pfkA (SPCG_0872), UniProt B2IP53, EC 2.7.1.11
  beta-D-fructose 6-phosphate + ATP = beta-D-fructose 1,6-bisphosphate + ADP + H(+) [RHEA:16109]
  Cofactors: Mg(2+)
  Regulation: Allosterically activated by ADP and other diphosphonucleosides, and allosterically inhibited by phosphoenolpyruvate.
  Location: Cytoplasm
  Evidence for the pathway: by sequence model

Sub-pathway: pyruvate from D-glyceraldehyde 3-phosphate
Step 2 of 5: Phosphoglycerate kinase, gene pgk (SPCG_0477), UniProt B2IMA2, EC 2.7.2.3
  (2R)-3-phosphoglycerate + ATP = (2R)-3-phospho-glyceroyl phosphate + ADP [RHEA:14801]
  Location: Cytoplasm
  Evidence for the pathway: by sequence model
Step 3 of 5: 2,3-bisphosphoglycerate-dependent phosphoglycerate mutase, gene gpmA (SPCG_1628), UniProt B2IRR1, EC 5.4.2.11
  (2R)-2-phosphoglycerate = (2R)-3-phosphoglycerate [RHEA:15901]
  Function: Catalyzes the interconversion of 2-phosphoglycerate and 3-phosphoglycerate.
  Evidence for the pathway: by sequence model
Step 4 of 5: Enolase, gene eno (SPCG_1150), UniProt B2IPX8, EC 4.2.1.11
  (2R)-2-phosphoglycerate = phosphoenolpyruvate + H2O [RHEA:10164]
  Cofactors: Mg(2+)
  Location: Cytoplasm. Secreted. Cell surface
  Evidence for the pathway: by sequence model

Pathway: glycolysis (carbohydrate degradation) in Streptococcus pneumoniae (strain CGSP14).
